Type: complex
Organism: Homo sapiens

Curated causal relations that act on it:
- rRNA_transcription (phenotype) up-regulates [this complex] (indirect).
  Evidence (PMID 25838379): We have determined the structure of the intact mitoribosome to 3.5 angstrom resolution by means of single-particle electron cryogenic microscopy. It reveals 80 extensively interconnected proteins, 36 of which are specific to mitochondria, and three ribosomal RNA molecules.
- AURKAIP1 (Small ribosomal subunit protein bS22, mitochondrial) is a component of [this complex].
  Evidence (PMID 25838379; Homo sapiens): The mammalian mitochondrial ribosome (mitoribosome) has a highly protein-rich composition with a small sedimentation coefficient of 55 S, consisting of 39 S large and 28 S small subunits. . We report here the identification of 28 S small subunit proteins.
- CHCHD1 (Small ribosomal subunit protein mS37) is a component of [this complex].
  Evidence (PMID 25838379; Homo sapiens): The mammalian mitochondrial ribosome (mitoribosome) has a highly protein-rich composition with a small sedimentation coefficient of 55 S, consisting of 39 S large and 28 S small subunits. . We report here the identification of 28 S small subunit proteins.
- DAP3 (Small ribosomal subunit protein mS29) is a component of [this complex].
  Evidence (PMID 25838379; Homo sapiens): The mammalian mitochondrial ribosome (mitoribosome) has a highly protein-rich composition with a small sedimentation coefficient of 55 S, consisting of 39 S large and 28 S small subunits. . We report here the identification of 28 S small subunit proteins.
- MRPS10 (Small ribosomal subunit protein uS10m) is a component of [this complex].
  Evidence (PMID 25838379; Homo sapiens): The mammalian mitochondrial ribosome (mitoribosome) has a highly protein-rich composition with a small sedimentation coefficient of 55 S, consisting of 39 S large and 28 S small subunits. . We report here the identification of 28 S small subunit proteins.
- MRPS11 (Small ribosomal subunit protein uS11m) is a component of [this complex].
  Evidence (PMID 25838379; Homo sapiens): The mammalian mitochondrial ribosome (mitoribosome) has a highly protein-rich composition with a small sedimentation coefficient of 55 S, consisting of 39 S large and 28 S small subunits. . We report here the identification of 28 S small subunit proteins.
- MRPS12 (Small ribosomal subunit protein uS12m) is a component of [this complex].
  Evidence (PMID 25838379; Homo sapiens): The mammalian mitochondrial ribosome (mitoribosome) has a highly protein-rich composition with a small sedimentation coefficient of 55 S, consisting of 39 S large and 28 S small subunits. . We report here the identification of 28 S small subunit proteins.
- MRPS14 (Small ribosomal subunit protein uS14m) is a component of [this complex].
  Evidence (PMID 25838379; Homo sapiens, IMR-32 cell): The mammalian mitochondrial ribosome (mitoribosome) has a highly protein-rich composition with a small sedimentation coefficient of 55 S, consisting of 39 S large and 28 S small subunits. . We report here the identification of 28 S small subunit proteins.
- MRPS15 (Small ribosomal subunit protein uS15m) is a component of [this complex].
  Evidence (PMID 25838379; Homo sapiens): The mammalian mitochondrial ribosome (mitoribosome) has a highly protein-rich composition with a small sedimentation coefficient of 55 S, consisting of 39 S large and 28 S small subunits. . We report here the identification of 28 S small subunit proteins.
- MRPS16 (Small ribosomal subunit protein bS16m) is a component of [this complex].
  Evidence (PMID 25838379; Homo sapiens, IMR-32 cell): The mammalian mitochondrial ribosome (mitoribosome) has a highly protein-rich composition with a small sedimentation coefficient of 55 S, consisting of 39 S large and 28 S small subunits. . We report here the identification of 28 S small subunit proteins.
- MRPS17 (Small ribosomal subunit protein uS17m) is a component of [this complex].
  Evidence (PMID 25838379; Homo sapiens, IMR-32 cell): The mammalian mitochondrial ribosome (mitoribosome) has a highly protein-rich composition with a small sedimentation coefficient of 55 S, consisting of 39 S large and 28 S small subunits. . We report here the identification of 28 S small subunit proteins.
- MRPS18B (Small ribosomal subunit protein mS40) is a component of [this complex].
  Evidence (PMID 25838379; Homo sapiens): The mammalian mitochondrial ribosome (mitoribosome) has a highly protein-rich composition with a small sedimentation coefficient of 55 S, consisting of 39 S large and 28 S small subunits. . We report here the identification of 28 S small subunit proteins.
- MRPS18C (Small ribosomal subunit protein bS18m) is a component of [this complex].
  Evidence (PMID 25838379; Homo sapiens): The mammalian mitochondrial ribosome (mitoribosome) has a highly protein-rich composition with a small sedimentation coefficient of 55 S, consisting of 39 S large and 28 S small subunits. . We report here the identification of 28 S small subunit proteins.
- MRPS2 (Small ribosomal subunit protein uS2m) is a component of [this complex].
  Evidence (PMID 25838379; Homo sapiens): The mammalian mitochondrial ribosome (mitoribosome) has a highly protein-rich composition with a small sedimentation coefficient of 55 S, consisting of 39 S large and 28 S small subunits. . We report here the identification of 28 S small subunit proteins.
- MRPS21 (Small ribosomal subunit protein bS21m) is a component of [this complex].
  Evidence (PMID 25838379; Homo sapiens): The mammalian mitochondrial ribosome (mitoribosome) has a highly protein-rich composition with a small sedimentation coefficient of 55 S, consisting of 39 S large and 28 S small subunits. . We report here the identification of 28 S small subunit proteins.
- MRPS22 (Small ribosomal subunit protein mS22) is a component of [this complex].
  Evidence (PMID 25838379; Homo sapiens): The mammalian mitochondrial ribosome (mitoribosome) has a highly protein-rich composition with a small sedimentation coefficient of 55 S, consisting of 39 S large and 28 S small subunits. . We report here the identification of 28 S small subunit proteins.
- MRPS23 (Small ribosomal subunit protein mS23) is a component of [this complex].
  Evidence (PMID 25838379; Homo sapiens): The mammalian mitochondrial ribosome (mitoribosome) has a highly protein-rich composition with a small sedimentation coefficient of 55 S, consisting of 39 S large and 28 S small subunits. . We report here the identification of 28 S small subunit proteins.
- MRPS24 (Small ribosomal subunit protein uS3m) is a component of [this complex].
  Evidence (PMID 25838379; Homo sapiens): The mammalian mitochondrial ribosome (mitoribosome) has a highly protein-rich composition with a small sedimentation coefficient of 55 S, consisting of 39 S large and 28 S small subunits. . We report here the identification of 28 S small subunit proteins.
- MRPS25 (Small ribosomal subunit protein mS25) is a component of [this complex].
  Evidence (PMID 25838379; Homo sapiens): The mammalian mitochondrial ribosome (mitoribosome) has a highly protein-rich composition with a small sedimentation coefficient of 55 S, consisting of 39 S large and 28 S small subunits. . We report here the identification of 28 S small subunit proteins.
- MRPS26 (Small ribosomal subunit protein mS26) is a component of [this complex].
  Evidence (PMID 25838379; Homo sapiens): The mammalian mitochondrial ribosome (mitoribosome) has a highly protein-rich composition with a small sedimentation coefficient of 55 S, consisting of 39 S large and 28 S small subunits. . We report here the identification of 28 S small subunit proteins.
- MRPS27 (Small ribosomal subunit protein mS27) is a component of [this complex].
  Evidence (PMID 25838379; Homo sapiens): The mammalian mitochondrial ribosome (mitoribosome) has a highly protein-rich composition with a small sedimentation coefficient of 55 S, consisting of 39 S large and 28 S small subunits. . We report here the identification of 28 S small subunit proteins.
- MRPS28 (Small ribosomal subunit protein bS1m) is a component of [this complex].
  Evidence (PMID 25838379; Homo sapiens): The mammalian mitochondrial ribosome (mitoribosome) has a highly protein-rich composition with a small sedimentation coefficient of 55 S, consisting of 39 S large and 28 S small subunits. . We report here the identification of 28 S small subunit proteins.
- MRPS31 (Small ribosomal subunit protein mS31) is a component of [this complex].
  Evidence (PMID 25838379; Homo sapiens): The mammalian mitochondrial ribosome (mitoribosome) has a highly protein-rich composition with a small sedimentation coefficient of 55 S, consisting of 39 S large and 28 S small subunits. . We report here the identification of 28 S small subunit proteins.
- MRPS33 (Small ribosomal subunit protein mS33) is a component of [this complex].
  Evidence (PMID 25838379; Homo sapiens): The mammalian mitochondrial ribosome (mitoribosome) has a highly protein-rich composition with a small sedimentation coefficient of 55 S, consisting of 39 S large and 28 S small subunits. . We report here the identification of 28 S small subunit proteins.
- MRPS34 (Small ribosomal subunit protein mS34) is a component of [this complex].
  Evidence (PMID 25838379; Homo sapiens): The mammalian mitochondrial ribosome (mitoribosome) has a highly protein-rich composition with a small sedimentation coefficient of 55 S, consisting of 39 S large and 28 S small subunits. . We report here the identification of 28 S small subunit proteins.
- MRPS35 (Small ribosomal subunit protein mS35) is a component of [this complex].
  Evidence (PMID 25838379; Homo sapiens): The mammalian mitochondrial ribosome (mitoribosome) has a highly protein-rich composition with a small sedimentation coefficient of 55 S, consisting of 39 S large and 28 S small subunits. . We report here the identification of 28 S small subunit proteins.
- MRPS5 (Small ribosomal subunit protein uS5m) is a component of [this complex].
  Evidence (PMID 25838379; Homo sapiens): The mammalian mitochondrial ribosome (mitoribosome) has a highly protein-rich composition with a small sedimentation coefficient of 55 S, consisting of 39 S large and 28 S small subunits. . We report here the identification of 28 S small subunit proteins.
- MRPS6 (Small ribosomal subunit protein bS6m) is a component of [this complex].
  Evidence (PMID 25838379; Homo sapiens): The mammalian mitochondrial ribosome (mitoribosome) has a highly protein-rich composition with a small sedimentation coefficient of 55 S, consisting of 39 S large and 28 S small subunits. . We report here the identification of 28 S small subunit proteins.
- MRPS7 (Small ribosomal subunit protein uS7m) is a component of [this complex].
  Evidence (PMID 25838379; Homo sapiens): The mammalian mitochondrial ribosome (mitoribosome) has a highly protein-rich composition with a small sedimentation coefficient of 55 S, consisting of 39 S large and 28 S small subunits. . We report here the identification of 28 S small subunit proteins.
- MRPS9 (Small ribosomal subunit protein uS9m) is a component of [this complex].
  Evidence (PMID 25838379; Homo sapiens): The mammalian mitochondrial ribosome (mitoribosome) has a highly protein-rich composition with a small sedimentation coefficient of 55 S, consisting of 39 S large and 28 S small subunits. . We report here the identification of 28 S small subunit proteins.
- PTCD3 (Small ribosomal subunit protein mS39) is a component of [this complex].
  Evidence (PMID 25838379; Homo sapiens): The mammalian mitochondrial ribosome (mitoribosome) has a highly protein-rich composition with a small sedimentation coefficient of 55 S, consisting of 39 S large and 28 S small subunits. . We report here the identification of 28 S small subunit proteins.

Regulated entity: 28S mitochondrial small ribosomal subunit
Identifier: SIGNOR-C266
Members: MRPS12, MRPS14, DAP3, MRPS22, MRPS25, MRPS10, MRPS35, MRPS5, MRPS11, MRPS15, MRPS21, MRPS34, MRPS6, MRPS9, MRPS27, MRPS31, CHCHD1, MRPS24, PTCD3, MRPS26, AURKAIP1, MRPS33, MRPS28, MRPS17, MRPS7, MRPS2, MRPS16, MRPS18C, MRPS23, MRPS18B